Toxins, antitoxins and immunity/ Additional genes

Organism: Bacillus subtilis 168
Source: SubtiWiki functional category

Parent categories: Lifestyles > Coping with stress > Toxins, antitoxins and immunity against toxins

Genes and their functions:
- sdpC (BSU_33770): killing of non-sporulating sister cells
   product: toxin, kills non-sporulating cells
   reaction: toxin, collapses the proton motive force and induces autolysis [PMID 22469514]
   modification: the mature SDP is a 42-residue peptide with one disulfide bridge [PMID 20805502]
   localization: secreted (according to Swiss-Prot)
- spyA (new_2778792_2778922_c): antitoxin to spyT
   product: small peptide antitoxin
- spyT (BSU_27190): unknown
- sunA (BSU_21480): exported antimicrobial peptide
   product: sublancin 168 antimicrobial precursor peptide
   modification: contains a glucose attached to a cysteine residue, glycosylation is essential for its antimicrobial activity [PMID 21196935]
   localization: secreted [PMID 21196935]
- yitM (BSU_11040): protection of B. subtilis biofilms against competitors
   product: biofilm toxin
   localization: membrane (according to UniProt)
- yitQ (BSU_11080): resistance to yitM
   product: anti-toxin
   localization: cell membrane (according to UniProt)
